Firemaster 550
Mus musculus, Comparative Toxicogenomics Database, MeSH C000591741

Firemaster 550 results in increased expression of protein:
- Plin1 (PMID 25062436)

Interactions in context:
- [Ascorbic Acid co-treated with beta-glycerophosphoric acid co-treated with Dexamethasone co-treated with INS1 protein co-treated with Firemaster 550] results in increased expression of FABP4 mRNA (PMID 25062436)
- [Ascorbic Acid co-treated with beta-glycerophosphoric acid co-treated with Dexamethasone co-treated with INS1 protein co-treated with Firemaster 550] results in decreased expression of SP7 mRNA (PMID 25062436)

Effects on cell and tissue processes:
- [Ascorbic Acid co-treated with beta-glycerophosphoric acid co-treated with Dexamethasone co-treated with INS1 protein co-treated with Firemaster 550] results in decreased alkaline phosphatase activity, in Bone Marrow Cells, Cells, Cultured (PMID 25062436)
- [Ascorbic Acid co-treated with beta-glycerophosphoric acid co-treated with Dexamethasone co-treated with INS1 protein co-treated with Firemaster 550] results in decreased bone mineralization, in Bone Marrow Cells, Cells, Cultured (PMID 25062436)
- Firemaster 550 promotes the reaction [[[1-Methyl-3-isobutylxanthine co-treated with INS1 protein] affects cellular lipid metabolic process] which results in increased abundance of Lipids], in 3T3-L1 Cells (PMID 34323617)
- Firemaster 550 promotes the reaction [[[Dexamethasone co-treated with 1-Methyl-3-isobutylxanthine co-treated with INS1 protein] affects cellular lipid metabolic process] which results in increased abundance of Lipids], in 3T3-L1 Cells (PMID 34323617)
- Firemaster 550 promotes the reaction [[[Dexamethasone co-treated with 1-Methyl-3-isobutylxanthine co-treated with INS1 protein] affects cellular lipid metabolic process] which results in increased abundance of Lipids], in Skull, Bone Marrow, Stromal Cells, Cell Line (PMID 34323617)
- [Ascorbic Acid co-treated with beta-glycerophosphoric acid co-treated with Dexamethasone co-treated with INS1 protein co-treated with Firemaster 550] results in increased fat cell differentiation, in Bone Marrow Cells, Cells, Cultured (PMID 25062436)
- Firemaster 550 results in increased fat cell differentiation, in Bone Marrow, Stromal Cells, Cells, Cultured (PMID 25062436)
